Pde12 (MGI:MGI:2443226)
Organism: Mus musculus
Type: Gene Ontology causal activity model

Other statements:
- Pde12 (located in mitochondrion) [high throughput direct assay: PMID 18614015]